AscG, Cytochrome P450 (MITE MITE0000379; uniprot A0A455R4X0, genpept BBF25319.1)

Organism: Acremonium egyptiacum
Cluster: ascochlorin (MIBiG BGC0001923)
Cofactors: Heme, NADP, Fe

Reaction 1: oxidation. Oxidation of meroterpenoid precursor in the ascochlorin biosynthetic pathway, resulting in mature ascochlorin.
  C/C(=C\Cc1c(O)c(Cl)c(C)c(C=O)c1O)CC[C@@]1(C)[C@H](C)CCC(=O)[C@@H]1C => CC(C=C[C@@]1(C)[C@H](C)CCC(=O)[C@@H]1C)=CCc1c(O)c(Cl)c(C)c(C=O)c1O (Conversion of alicicolin C to ascochlorin.)
  reaction SMARTS: [#6](-[#6]-[#6]-[#6@@]1(\[#6])-[#6@](\[#6])-[#6]-[#6]-[#6](=[#8])-[#6@@]-1\[#6])(=[#6]-[#6]-[#6]1:[#6](-[#8]):[#6](-[#6]=[#8]):[#6](-[#6]):[#6](-[Cl]):[#6]:1-[#8])-[#6]>>[#6](-[#6]=[#6]-[#6@@]1(\[#6])-[#6@](\[#6])-[#6]-[#6]-[#6](=[#8])-[#6@@]-1\[#6])(=[#6]-[#6]-[#6]1:[#6](-[#8]):[#6](-[#6]=[#8]):[#6](-[#6]):[#6](-[Cl]):[#6]:1-[#8])-[#6]
  Rhea 63100, EC 1.14.14
  evidence: In vitro assay, Knock-out studies; doi:10.1073/pnas.1819254116

References: doi:10.1073/pnas.1819254116